Relations of Homo sapiens NFIA-AS1 in Comparative Toxicogenomics Database, through Pathway Commons

NFIA-AS1 is affected by propofol [PMID 35238236].